PIAS4 (protein inhibitor of activated STAT, 4)
Signalling relations curated in SPIKE. Organism: Homo sapiens.

Member of: SUMO ligases (family); PIAS (family); SUMO E3 ligases (family); PARP1-Signalosome (complex)
Upstream: PARP1 activates (+) PIAS4 by parylation [Hinz 2010, PMID 20932475]
Downstream: PIAS4 inhibits (-) STAT1 by physical interaction [Liu 2001, PMID 11248056]
Downstream: PIAS4 activates (+) IKBKG by sumoylation [Hinz 2010, PMID 20932475] [Stilmann 2009, PMID 19917246] [Shifera 2010, PMID 20301198]
Downstream: PIAS4 activates (+) TCF7L2 by sumoylation. Note: TCF4 (GeneID: 6925) and TCF7L2 (GeneID: 6934) loci share the TCF4 symbol/alias in common. TCF4 is a widely used alternative name for T-cell-specific transcription factor 4 (TCF7L2) conflicting with the official symbol for transcription factor 4 (TCF4).

But see also J Immunol 2004;173;6189-6199 - I t seems that the efect is not high [Yamamoto 2003, PMID 12727872]
Downstream: PIAS4 activates (+) TCF4 by sumoylation [Yamamoto 2003, PMID 12727872]
Downstream: PIAS4 inhibits (-) LEF1 by sumoylation. Seemingly it depends on the cell type
used293 and HeLa cells and noted that the repression was not observed in fibroblastic cells, suggesting that the regulation of transcription
factor activity by PIASy is cell type-specific Genes Dev. 15:3088. [Sachdev 2001, PMID 11731474]
Downstream: PIAS4 activates (+) BRCA1 by sumoylation [Tang 2010, PMID 21113239]
Interacts with: LEF1 [PMID 11731474]; TRAF7 [PMID 15251447]; IRF3 [PMID 15251447]; SUMO2 (IP) [PMID 15383276, 16713569]; SUMO3 (IP) [PMID 15383276, 16713569]; SKIL (Y2H) [PMID 15231748]; TP53 (IP) [PMID 16713569]; TCF7L2 (IP) [PMID 12727872]; CLK1 (IP) [PMID 15383276, 16713569]; SNIP1 (Y2H) [PMID 15231748]; BARD1 (IP) [PMID 15383276, 16713569]; TICAM1 [PMID 15251447]; IMMT (IP) [PMID 15383276, 16713569]; IKBKG (IP) [PMID 20301198]; MAGEH1 (IP) [PMID 15383276, 16713569]; NEFL (IP) [PMID 15383276, 16713569]; IRF7 [PMID 15251447]; TCERG1 (IP) [PMID 15383276, 16713569]; UBE2K (IP) [PMID 15383276, 16713569]; ZNF512B (Y2H) [PMID 15231748]; TADA3 (IP) [PMID 15383276, 16713569]; KPNB1 (IP) [PMID 15383276, 16713569]; VIM (IP) [PMID 15383276, 16713569]; MAP1LC3A (IP) [PMID 16713569]; ZHX1 (IP) [PMID 15383276, 16713569]
Interacts with: PTN (IP) [PMID 15383276, 16713569]; CALCOCO2 (Y2H) [PMID 16189514, 17145710]; IMPDH2 (IP) [PMID 15383276, 16713569]; CHD3 (IP) [PMID 15383276, 16713569]; GADD45G (IP) [PMID 15383276, 16713569]; HTT (IP) [PMID 15383276, 16713569]; PRPF40A (Y2H) [PMID 17145710]; SMAD7 (Y2H) [PMID 15231748]; SMAD1 (IP) [PMID 15231748, 16189514]; LRIF1 (Y2H) [PMID 15383276]; AR (IP) [PMID 11439351, 16713569]